Focusing on Formononetin: Recent Perspectives for its Neuroprotective Potentials
Focusing on Formononetin: Recent Perspectives for its Neuroprotective Potentials. Jiao Tian, et al. Front Pharmacol. 2022;13:905898. PMC9196267, F3

The graphical summary of signaling pathways underlying the neuroprotective effects of formononetin. It benefits multiple aspects of nervous system, such as promoting neurosurvival, neurogenesis and synaptic function via modulation PI3K/AKT pathway, ERK pathway, PKA/CREB pathway. Formononetin attenuates neuroinflammation through inhibiting HMGB1/TLR4/NF-κB pathway and RAGE pathway. It can also inhibit oxidative stress and neuronal apoptosis through activating Nrf2 pathway. In addition, SIRT1 is also involved in the neuroprotective effects of formononetin. PI3K, phosphatidylinositol 3-kinase; AKT, protein kinase B; GSK3β, glycogen synthase kinase-3β; ADAM10, A-Disintegrin-And -Metalloproteinase 10; APP, amyloid precursor protein; AC, adenylate cyclase; cAMP, cyclic adenosine monophosphate; PKA, protein kinase A; CREB, cAMP response element-binding protein; TRK, receptor tyrosine kinase; HMGB1, high mobility group box-1 protein; TLR4, toll-like receptor 4; RAGE, receptors for advanced glycation-end products; NF-κB, nuclear factor kappa-B; Nrf2, nuclear factor erythroid 2-related factor 2; HO-1, heme oxygenase-1; GPX, glutathione peroxidase; CAT, catalase; SOD, superoxide dismutase.

Possible Homo sapiens genes, matched automatically to the figure's text: GSK3B, APP, ADAM10, TLR4, MAF, KEAP1, BAX, CAT
Possible Mus musculus genes, matched automatically to the figure's text: Gsk3b, App, ras, Adam10, ac, Tlr4, Maf, 106821731, Keap1, Bax, Cat
